WD repeat-containing protein 44 (gene WDR44, UniProt Q5JSH3, HMDBP08616); also called Rabphilin-11

Organism: Homo sapiens
Location: Cytoplasm; Cytoplasm; perinuclear region; Endosome membrane; Golgi apparatus; cytosol; trans-Golgi network
Specific function: Downstream effector for RAB11. May be involved in vesicle recycling
Domains: WD40 (PF00400)

Associated metabolites:
Guanosine triphosphate

References:
PMID 14702039, PMID 15489334, PMID 18669648, PMID 19690332, PMID 18691976, PMID 17081983, PMID 19413330, PMID 17525332, PMID 15772651, PMID 16964243, PMID 17974005, PMID 18220336, PMID 17287340